L-Methionine Sulfoxide (cpd15498) in ModelSEED biochemistry

formula C5H11NO3S, charge 0, mass 165.0

Synonyms: L-methionine S-oxide; L-methionine-S-sulfoxide; methionine sulfoxide

Formed in:
- H2O2 + L-Methionine <=> H2O + L-Methionine Sulfoxide (rxn08912)
- H2O [inside] + ATP [inside] + L-Methionine Sulfoxide [outside] => ADP [inside] + Phosphate [inside] + H+ [inside] + L-Methionine Sulfoxide [inside] (rxn08914)
- L-Methionine Sulfoxide [inside] <=> L-Methionine Sulfoxide [outside] (rxn08915)
- H2O + L-Methionine + Ox-Thioredoxin <=> trdrd + L-Methionine Sulfoxide (rxn30967)
Consumed in:
- trdrd + L-Methionine Sulfoxide <=> H2O + L-Methionine + trdox (rxn08918, EC 1.8.4.5)